Relations of Homo sapiens LINC00654 in Comparative Toxicogenomics Database, through Pathway Commons

LINC00654 is affected by BKM120 [PMID 36139627]; benzo[a]pyrene [PMID 27901495]; methylmercury chloride [PMID 28001369]; sotorasib [PMID 36139627]; trametinib [PMID 36139627].